Roles of the ILS pathway and HSF1 in aggregation toxicity and longevity
Proteotoxic stress and inducible chaperone networks in neurodegenerative disease and aging. Richard I. Morimoto. Genes Dev. 2008 Jun 1;22(11):1427-1438. PMC2732416, F5

Roles of the ILS pathway and HSF1 in aggregation toxicity and longevity. Both HSF1 and DAF-16 are essential components and function in concert to promote longevity and to maintain protein homeostasis. Reduction of the ILS signal (depicted by the X) leads to the activation of DAF-16 and enhancement of life span.

Possible Homo sapiens genes, matched automatically to the figure's text: IGF1, PTEN, PI3, HSF1, AKT2, AKT1, PDK1
